Drug: Perflexane (USAN/INN)
KEGG drug D05437

[Properties]
  Formula: C6F14
  Exact mass: 337.9776
  Mol weight: 338.04

[Efficacy]
  Diagnostic aid

[Comment]
  Component of Imagent (TN)

[Cross-references]
  CAS: 355-42-0
  PubChem: 47207107
  LigandBox: D05437
  NIKKAJI: J43.344F
